Organism: Pseudoalteromonas atlantica (strain T6c / ATCC BAA-1087)

Member: Acyl carrier protein, gene acpP (Patl_2121), UniProt Q15TZ9
  Location: Cytoplasm
  Function: Carrier of the growing fatty acid chain in fatty acid biosynthesis.
  Evidence for the pathway: by sequence model
Member: 3-hydroxydecanoyl-[acyl-carrier-protein] dehydratase, gene fabA (Patl_2009), UniProt Q15UB1, EC 4.2.1.59, 5.3.3.14
  a (3R)-hydroxyacyl-[ACP] = a (2E)-enoyl-[ACP] + H2O [RHEA:13097]
  (3R)-hydroxydecanoyl-[ACP] = (2E)-decenoyl-[ACP] + H2O [RHEA:41860]
  (2E)-decenoyl-[ACP] = (3Z)-decenoyl-[ACP] [RHEA:23568]
  Location: Cytoplasm
  Evidence for the pathway: by sequence model
Member: Beta-ketoacyl-[acyl-carrier-protein] synthase III, gene fabH (Patl_2124), UniProt Q15TZ6, EC 2.3.1.180
  malonyl-[ACP] + acetyl-CoA + H(+) = 3-oxobutanoyl-[ACP] + CO2 + CoA [RHEA:12080]
  Location: Cytoplasm
  Evidence for the pathway: by sequence model
Member: Enoyl-[acyl-carrier-protein] reductase [NADH], gene fabV (Patl_0451), UniProt Q15YQ7, EC 1.3.1.9
  a 2,3-saturated acyl-[ACP] + NAD(+) = a (2E)-enoyl-[ACP] + NADH + H(+) [RHEA:10240]
  Evidence for the pathway: by sequence model

Pathway: fatty acid biosynthesis (lipid metabolism) in Pseudoalteromonas atlantica (strain T6c / ATCC BAA-1087).
